# NMI-POLR1B-RRN3 complex

Organism: Homo sapiens

## Subunits
N-myc-interactor (NMI, UniProt Q13287). May be involved in augmenting coactivator protein recruitment to a group of sequence-specific transcription factors. Augments cytokine-mediated STAT transcription. Enhances CBP/p300 coactivator protein recruitment to STAT1 and STAT5.
DNA-directed RNA polymerase I subunit RPA2 (POLR1B, UniProt Q9H9Y6), EC 2.7.7.6. DNA-dependent RNA polymerase catalyzes the transcription of DNA into RNA using the four ribonucleoside triphosphates as substrates. Second largest core component of RNA polymerase I which synthesizes ribosomal RNA precursors. Proposed to contribute to the polymerase catalytic activity and forms the polymerase active center together with the largest subunit. Pol I is composed of mobile elements and RPA2 is part of the core element with the central large cleft and probably a clamp element that moves to open and close the cleft (By similarity).
RNA polymerase I-specific transcription initiation factor RRN3 (RRN3, UniProt Q9NYV6). Required for efficient transcription initiation by RNA polymerase I. Required for the formation of the competent preinitiation complex (PIC). Dissociates from pol I as a consequence of transcription. In vitro, cannot activate transcription in a subsequent transcription reaction (By similarity).